Kinetic measurements of one enzymatic reaction
Agaricus bisporus: monophenol monooxygenase (EC 1.14.18.1). Source: Inhibitory effects of hinokitiol on tyrosinase activity and melanin biosynthesis and its antimicrobial activities (PMID 20578978).
  forward direction; inhibited by beta-Thujaplicin

Reaction: 2 L-Tyrosine + O2 <-> 2 L-Dopa (SABIO-RK)